Mosquito immune defenses against Plasmodium infection
Mosquito immune defenses against Plasmodium infection. Chris M. Cirimotich, et al. Dev Comp Immunol. ;34(4):387-395. PMC3462653, F1

Following recognition of a microbe, or unknown Plasmodium ligand, by soluble PGRP molecules, the Toll pathway is stimulated by binding of the ligand Spätzle with the Toll transmembrane receptor. This triggers a series of molecular events that culminate in the activation (*) and translocation of Rel1 into the nucleus, up-regulating transcription of immune genes that are responsible for microbial killing. The IMD pathway is stimulated when the transmembrane PGRPLC receptor binds peptidoglycan or an unknown Plasmodium ligand that leads to the cleavage of Rel2-F and translocation of active Rel2-S (*) into the nucleus. A different set of anti-Plasmodium genes are up-regulated when the IMD pathway is stimulated. Branching of the IMD pathway is indicated, but the JNK pathway has not been extensively characterized in Anopheles mosquitoes.
